HMG-CoA reductase inhibitor
KEGG drug group DG01660

Class:
* Hypolipidemic agent
* DG01946  Hypolipidemic agent

Members:
* D00434  Simvastatin (JP18/USP/INN)  <JP/US>
* D00359  Lovastatin (USP/INN)  <US>
* Pravastatin
* D08410  Pravastatin (INN)
* D00893  Pravastatin sodium (JP18/USP)  <JP/US>
* Fluvastatin
* D07983  Fluvastatin (INN)
* D00892  Fluvastatin sodium (JAN/USP)  <JP/US>
* Atorvastatin
* D07474  Atorvastatin (INN)
* D00887  Atorvastatin calcium anhydorous
* D02258  Atorvastatin calcium (USP); Atorvastatin calcium hydrate (JP18)  <JP/US>
* D11095  Atorvastatin calcium propylene glycol solvate  <US>
* Cerivastatin
* D07661  Cerivastatin (INN)
* D00889  Cerivastatin sodium (JAN/USAN)
* Rosuvastatin
* D08492  Rosuvastatin (INN)
* D01915  Rosuvastatin calcium (JP18/USP)  <JP/US>
* Pitavastatin
* D01862  Pitavastatin calcium (JAN)  <US>
* D10568  Pitavastatin calcium hydrate (JP18)  <JP/US>
* D11092  Pitavastatin magnesium  <US>
* D03601  Crilvastatin (USAN/INN)
* D03643  Dalvastatin (USAN/INN)
* D03816  Tenivastatin calcium (USAN)

Comment:
* ATC code: C10AA
